# PRKCH
Type: protein
Organism: Homo sapiens
Identifier: P24723
Protein name: Protein kinase C eta type

Curated causal relations that act on it:
- 1,2-diacyl-sn-glycerol (small molecule) up-regulates the activity of PRKCH by binding.
  Evidence (PMID 14967450; Homo sapiens; PKCs (PRKCA, PRKCB and PRKCG) are activated by calcium and diacylglycerol (DAG) in the presence of phosphatidylserine.): The molecular requirements for diacylglycerol (dag) and calcium (ca2+) to promote pkc membrane translocation, the hallmark of pkc activation, have been clarified.
- PDPK1 (3-phosphoinositide-dependent protein kinase 1) up-regulates the activity of PRKCH by phosphorylation.
  Evidence (PMID 12223477; Homo sapiens): Protein kinase C(eta) is phosphorylated by PDK1 in vitro, leading to kinase activation as similarly reported for protein kinase C(epsilon) activation by PDK1.
- staurosporine (chemical) down-regulates the activity of PRKCH by chemical inhibition.
  Evidence (PMID 22037378; in vitro): Our data set represents the most detailed comprehensive assessment of the reactivity of known and clinical kinase inhibitors across the kinome published to date.   The data also show that for at least 15 of the 27 kinases that are the primary, intended targets for the compounds tested and that are represented in the assay panel, selective inhibitors, as assessed by both absolute selectivity across the kinome and selectivity relative to the primary target, are among the 72 tested here.